# 1,3,6,8-tetrahydroxynaphthalene synthase
KEGG ortholog K19580
Symbol: rppA
EC: 2.3.1.233

[Reactions catalysed]
5 Malonyl-CoA <=> 1,3,6,8-Naphthalenetetrol + 5 CoA + 5 CO2 + H2O (R10965)
